IL3: pathway-derived functional interactions
Reactome functional interaction network. Organism: Homo sapiens.

- IL3 acts on [activation, same complex, shared input] GRB2, PIK3CA, PIK3R1, SHC1, STAT5A, STAT5B.
- IL3 acts on [catalysis] HRAS, KRAS, NRAS.
- IL3 acts on and is acted on by [activation, catalysis] PRKACA.
- IL3 acts on and is acted on by [activation] PRKACB, PRKACG.
- IL3 acts on and is acted on by [catalysis, same complex, shared input] CSF2RB, IL3RA, JAK2.
- IL3 acts on and is acted on by [catalysis, shared input] CSF2, CSF2RA, IL5, IL5RA.
- IL3 is acted on by [expression control] CEBPA, CEBPB, ETS1, FOS, JUNB, JUND, SPI1, USF1, USF2.
- IL3 is functionally linked, without direction, to [same complex, shared input] GAB2, INPP5D, INPPL1, PIK3CB, PIK3CD, PTPN6, SOS1, YWHAZ.
- IL3 is functionally linked, without direction, to [same complex] CSK.
- IL3 is inhibited by (-) [inhibition, same complex, shared input] PTPN11.